MNXR162936: DTDP-4-amino-4,6-dideoxy-D-glucose acetyltransferase

Reaction: DTDP-N-acetylviosamine + CoA = acetyl-CoA + DTDP-4-amino-4,6-dideoxy-D-galactose
Not balanced or not checked.

The same reaction in each source database:
- BiGG TDPVIOACT (DTDP-4-amino-4,6-dideoxy-D-glucose acetyltransferase): Coenzyme A + H+ + DTDP-N-acetylviosamine = Acetyl-CoA + DTDP-4-amino-4,6-dideoxy-D-galactose
